Pathway figure: The eCBs action on CB receptors
Paper: The Endocannabinoid/Endovanilloid System and Depression. Irena Smaga, et al. Curr Neuropharmacol. 2014 Sep;12(5):462-474. PMC4243035, Fig. (1)
Automatic matches of the figure's words to Homo sapiens gene names (unchecked): MAPK1, MAPK14, CNR1, MAPK9, MAPK10, MAPK11, MAPK8, CNR2, MAPK13, MAPK3, MAPK12, TRPV1

Caption: Schematic illustration of the eCBs action on CB receptors. 2-AG is synthetized in the postsynaptic dendritic compartment, whereas AEA synthesis may occur post- and pre-synaptically. eCBs are released into extracellular and act as retrograde messengers. Activation of CB1 receptors are associated with Gi-dependent inhibition of adenylyl cyclase (AC) activity, which evoked a decrease of the production of cAMP and resulted in modulation of neurotransmitter release. Via the G-protein, activation of the CB1 receptor activates MAPK pathway, affecting intracellular gene expression, cell division, differentiation and apoptosis.
